S-sulfocysteine (cpd03456) in ModelSEED biochemistry

formula C3H6NO5S2, charge -1, mass 200.0

BiGG scys__L, selcys

Formed in:
- Sulfate + L-Cystine <=> L-Cysteine + S-sulfocysteine (rxn01736, EC 1.8.4.3)
- H2S2O3 + O-Acetyl-L-serine <=> Acetate + H+ + S-sulfocysteine (rxn02246, EC 2.5.1.47, 2.5.1.48)
- Sulfate + S-Glutathionyl-L-cysteine <=> GSH + S-sulfocysteine (rxn06800, EC 1.8.4.3)
Consumed in:
- S-sulfocysteine <=> L-Cysteine (rxn11180)
- 2 GSH + S-sulfocysteine <=> Sulfite + L-Cysteine + Oxidized glutathione (rxn12682)